MNXR105088: UDP-N-acetylmuramoyl-L-alanyl-D-glutamyl-L-lysyl-D-alanyl-D-alanine synthetase (gamma-glutamate)

Reaction: D-alanyl-D-alanine + ATP + UDP-N-acetylmuramoyl-L-alanyl-gamma-D-glutamyl-L-lysine = ADP + UDP-N-acetylmuramoyl-L-alanyl-gamma-D-glutamyl-L-lysyl-D-alanyl-D-alanine + phosphate
Not balanced or not checked.
Compounds:
- D-alanyl-D-alanine (MNXM1364010; chebi:57822), C6H12N2O3, charge 0, SMILES C[C@@H]([NH3+])C(=O)N[C@H](C)C(=O)[O-]
- ATP (MNXM3; chebi:30616), C10H12N5O13P3, charge -4, SMILES NC1=NC=NC2=C1N=CN2[C@@H]1O[C@H](COP(=O)([O-])OP(=O)([O-])OP(=O)([O-])[O-])[C@@H](O)[C@H]1O
- UDP-N-acetylmuramoyl-L-alanyl-gamma-D-glutamyl-L-lysine (MNXM740290; biggM:uGgl)
- ADP (MNXM40333; chebi:456216), C10H12N5O10P2, charge -3, SMILES NC1=NC=NC2=C1N=CN2[C@@H]1O[C@H](COP(=O)([O-])OP(=O)([O-])[O-])[C@@H](O)[C@H]1O
- UDP-N-acetylmuramoyl-L-alanyl-gamma-D-glutamyl-L-lysyl-D-alanyl-D-alanine (MNXM730305; biggM:uGgla)
- phosphate (MNXM9; chebi:43474), HO4P, charge -2, SMILES [H]OP(=O)([O-])[O-]
EC numbers: 6.3.2.10 (UDP-N-acetylmuramoyl-tripeptide--D-alanyl-D-alanine ligase)

The same reaction in each source database:
- BiGG UGLDDS2 (UDP-N-acetylmuramoyl-L-alanyl-D-glutamyl-L-lysyl-D-alanyl-D-alanine synthetase (gamma-glutamate)): ADP C10H12N5O10P2 + Phosphate + UDP-N-acetylmuramoyl-L-alanyl-gamma-D-glutamyl-L-lysyl-D-alanyl-D-alanine = D-Alanyl-D-alanine + ATP C10H12N5O13P3 + UDP-N-acetylmuramoyl-L-alanyl-gamma-D-glutamyl-L-lysine
